Relations of Homo sapiens TRIM37 in Comparative Toxicogenomics Database, through Pathway Commons

TRIM37 is affected by (-)-epigallocatechin 3-gallate [PMID 22079256]; all-trans-retinoic acid [PMID 33167477]; aristolochic acid A [PMID 33212167]; benzo[a]pyrene [PMID 27901495]; benzo[a]pyrene diol epoxide I [PMID 19150397]; caffeine [PMID 35688186]; clothianidin [PMID 31626844]; cyclosporin A [PMID 20106945]; formaldehyde [PMID 23649840]; potassium chromate [PMID 22079256]; zoledronic acid [PMID 24714768].